Possible Homo sapiens genes, matched automatically to the figure's text: LARP6, AIFM2, DOCK3, PEBP1, PKD1, MED1, PPBP, HMGN4

Caption: a Under physiological conditions, mature PG is processed into GlcNAc-1,6-anhydroMurNAc peptides (primarily tetrapeptides) that are transported across the bacterial inner membrane to the cytosol by AmpG for recycling. An intermediate in this normal PG biosynthetic pathway, UDP-MurNAc-pentapeptide, binds to AmpR, which represses production of the class C β-lactamase AmpC. However, in the presence of β-lactams, inhibition of PBPs leads to an accumulation of hydrolyzed PG pentapeptide fragments, which are transported to the cytosol by AmpG, converted to 1,6-anhydroMurNAc-pentapeptides by NagZ, bind AmpR and induce expression of ampC. Secreted AmpC hydrolyzes β-lactams, providing antibiotic resistance10. b Chemically synthesized GlcNAc-1,6-anhydroMurNAc derivatives made for this study
Paper: Cryo-EM characterization of the anydromuropeptide permease AmpG central to bacterial fitness and β-lactam antibiotic resistance. Helena E. Sverak, et al. Nat Commun. 2024;15(NA). PMC11568325, F1
Pathway figure: AmpG in peptidoglycan recycling and antibiotic resistance
